Possible Homo sapiens genes, matched automatically to the figure's text: MTOR, EGF, ERBB3, EGFR

Caption: Multiple mutations can drive cancer through at least four mechanisms. From left to right: 1) Multiple mutations in different proteins along the same signaling pathway can strengthen oncogenic signals. 2) Multiple mutations in different proteins in parallel pathways. 3) Multiple mutations in different proteins in complementary pathways. 4) Multiple mutations incis, that is, on the same protein, can also activate oncogenic signaling more potently than their single driver components.
Paper: Drugging multiple same-allele driver mutations in cancer. Ruth Nussinov, et al. Expert Opin Drug Discov. ;16(8):823-828. PMC8298276, F1
Pathway figure: Drugging multiple same-allele driver mutations in cancer
